MNXR169211: reaction in the MetaNetX namespace

Reaction: N-acetyl-alpha-D-galactosamine (MNXM1105934) + a globoside Gb4Cer (MNXM162686) = a globoside IV3GalNAc-Gb4Cer (MNXM163466) + H2O (WATER)
Mass and charge balanced.
Compounds:
- N-acetyl-alpha-D-galactosamine (MNXM1105934; chebi:40356), C8H15NO6, charge 0, SMILES CC(=O)N[C@@H]1[C@@H](O)[C@@H](O)[C@@H](CO)O[C@@H]1O
- a globoside Gb4Cer (MNXM162686; chebi:88167), C30H50N2O23*2, charge 0, SMILES [*]C(=O)N[C@@H](CO[C@@H]1O[C@H](CO)[C@@H](O[C@@H]2O[C@H](CO)[C@H](O[C@H]3O[C@H](CO)[C@H](O)[C@H](O[C@@H]4O[C@H](CO)[C@H](O)[C@H](O)[C@H]4NC(C)=O)[C@H]3O)[C@H](O)[C@H]2O)[C@H](O)[C@H]1O)[C@@H]([*])O
- a globoside IV3GalNAc-Gb4Cer (MNXM163466; chebi:90400), C38H63N3O28*2, charge 0, SMILES [*]C(=O)N[C@@H](CO[C@@H]1O[C@H](CO)[C@@H](O[C@@H]2O[C@H](CO)[C@H](O[C@H]3O[C@H](CO)[C@H](O)[C@H](O[C@@H]4O[C@H](CO)[C@H](O)[C@H](O[C@H]5O[C@H](CO)[C@H](O)[C@H](O)[C@H]5NC(C)=O)[C@H]4NC(C)=O)[C@H]3O)[C@H](O)[C@H]2O)[C@H](O)[C@H]1O)[C@@H]([*])O
- H2O (WATER; mnx:WATER), H2O, charge 0, SMILES [H]O[H]

The same reaction in each source database:
- Rhea 48412: a globoside IV3GalNAc-Gb4Cer + H2O = a globoside Gb4Cer + N-acetyl-alpha-D-galactosamine
